Caption: Nitrate Signaling Pathway. The dual-affinity nitrate transporter NRT1.1 is a nitrate sensor or transceptor on the plasma membrane. When the external nitrate concentration increases, the interaction between NRT1.1 and CNGC15 weakens, allowing CNGC15 to regain its calcium channel activity. PLC activity also plays a role in increasing cytoplasmic calcium concentration under nitrate provision. The low-nitrate concentration-triggered cytoplasmic calcium waves could be sensed by CBL1/9, which interacts with and activates CIPK23 to phosphorylate NRT1.1 at its Thr101 residue, switching the transporter from low-affinity to high-affinity mode. ABI2 could dephosphorylate and inactivate CBL1 and CIPK23. The activity of ABI2 is inhibited by ABA. CIPK8 is found to positively regulate the low-affinity nitrate response. The CBL protein partner and direct target(s) of CIPK8 remain to be revealed. The nitrate-triggered cytoplasmic calcium waves could be sensed by CPK10/30/32. The activated CPK10/30/32 phosphorylate NLP7 (and NLP6) at the conserved Ser205 residue to ensure its nuclear retention. Under carbon deficiency, SnRK1 phosphorylates NLP7 at Ser125 and Ser306, which increases the cytoplasmic localization and promotes the subsequent degradation of NLP7. Nitrate could release the inhibitory effects of SnRK1 by promoting its degradation. As another nitrate sensor, NLP7 directly binds to the promoters of the primary nitrate response genes and many downstream transcription factors genes. These secondary transcription factors work together with NLP7 to amplify the nitrate-response transcriptional cascade. Some transcription factors, such as NRG2 and TCP20, have direct interaction with NLP7. NLP2 and NLP6 also interact with NLP7. HBIs not only regulate PNR gene expression but also increase the expression levels of a set of antioxidant genes to reduce the accumulation of H2O2, which inhibits the nitrate-induced nuclear localization of NLP6 and NLP7, thereby forming a feedback regulatory loop to enhance the nitrate signaling. ANR1 is induced from the endosome by the Ca2+–CPKs–NLPs signaling pathway under high nitrate conditions. In rice, OsNRT1.1B, the postulated orthologue of the Arabidopsis NRT1.1 transceptor, interacts with the phosphate signaling repressor protein OsSPX4, which suppresses the activity of the master transcription factor OsNLP3. Once nitrate is sensed by OsNRT1.1B, OsNBIP1 is recruited to OsNRT1.1B–OsSPX4 complex to mediate the ubiquitination and degradation of OsSPX4. Hence, OsNLP3 is released from interaction with OsSPX4 and translocates to the nucleus to trigger the nitrate response. It is still unknown whether the NRT1.1–SPX–NLP module exists in Arabidopsis.
Paper: Finding Balance in Adversity: Nitrate Signaling as the Key to Plant Growth, Resilience, and Stress Response. Yancong Jia, et al. Int J Mol Sci. 2023 Oct;24(19):14406. PMC10572113, F1
Pathway figure: Nitrate Signaling Pathway
